Relations of Homo sapiens B3GNT2 in HumanCyc, through Pathway Commons
These relations were computed from reaction records, so a cited paper may support only one of the underlying steps.

B3GNT2 catalyses a step that follows the step catalysed by SLC35A3 [PMID 9417100, 9892646, 10393322, 11042166, 11283017, 11821425 and 7 more]; SLC35B4 [PMID 9417100, 9892646, 11042166, 11283017, 11821425, 15486459 and 5 more]; SLC35D2 [PMID 9405606, 9417100, 9892646, 10393322, 10747980, 11042166 and 12 more]; UAP1 [PMID 8025165, 9603950, 9892646, 35508452].
B3GNT2 catalyses a step that precedes the step catalysed by NME1 [PMID 9892646, 9924799, 35508452]; NME2 [PMID 9892646, 9924799, 35508452]; NME2P1 [PMID 9892646, 35508452]; NME3 [PMID 9892646, 35508452]; NME4 [PMID 9098850, 9892646, 35508452]; NME5 [PMID 9892646, 35508452]; NME6 [PMID 9892646, 35508452]; NME7 [PMID 9892646, 35508452]; RRM1 [PMID 9892646, 16376858, 35508452]; RRM2 [PMID 9892646, 16376858, 35508452]; RRM2B [PMID 9892646, 35508452].